ROS Detoxification in Methanosarcina acetivorans C2A
Subsystem of OptFlux repository model iVS941, a genome-scale metabolic model of Methanosarcina acetivorans C2A. It holds 1 reaction and 2 genes.
The model file names no subsystems; reactions are grouped by the subsystem or pathway that their identifiers have in BiGG, VMH, KEGG or MetaCyc, so a group may be only a fragment of its pathway.

1. superoxide dismutase, EC 1.15.1.1
   2 H + 2 Superoxide anion => Hydrogen peroxide + O2  (cytosol)
   Genes: MA_RS08180 [MA1574] and MA_RS12570 [MA2422]

Genes: MA_RS08180, MA_RS12570